16S rRNA (adenine1408-N1)-methyltransferase
EC 2.1.1.180
Class: Transferases > Transferring one-carbon groups > Methyltransferases
Systematic name: S-adenosyl-L-methionine:16S rRNA (adenine1408-N1)-methyltransferase
Also called: kanamycin-apramycin resistance methylase; 16S rRNA:m1A1408 methyltransferase; KamB; NpmA; 16S rRNA m1A1408 methyltransferase

[Reaction]
  S-adenosyl-L-methionine + adenine1408 in 16S rRNA = S-adenosyl-L-homocysteine + N1-methyladenine1408 in 16S rRNA

[Substrates]
  S-adenosyl-L-methionine; adenine1408 in 16S rRNA

[Products]
  S-adenosyl-L-homocysteine; N1-methyladenine1408 in 16S rRNA

[Comment]
  The enzyme provides a panaminoglycoside-resistant nature through interference with the binding of aminoglycosides toward the A site of 16S rRNA through N1-methylation at position adenine1408 [4].

[Orthologs]
  16S rRNA (adenine(1408)-N(1))-methyltransferase (npmA, K18846)

[History]
  EC 2.1.1.180 created 2010

[References]
  Beauclerk AA and Cundliffe E. Sites of action of two ribosomal RNA methylases responsible for resistance to aminoglycosides. J Mol Biol 193:661-71 (1987) PMID:2441068
  Koscinski L et al. Identification of a missing sequence and functionally important residues of 16S rRNA:m(1)A1408 methyltransferase KamB that causes bacterial resistance to aminoglycoside antibiotics. Cell Cycle 6:1268-71 (2007) PMID:17495534
  Holmes DJ et al. Cloning of an aminoglycoside-resistance-encoding gene, kamC, from Saccharopolyspora hirsuta: comparison with kamB from Streptomyces tenebrarius. Gene 102:19-26 (1991) PMID:1840536
  Wachino J et al. Novel plasmid-mediated 16S rRNA m1A1408 methyltransferase, NpmA, found in a clinically isolated Escherichia coli strain resistant to structurally diverse aminoglycosides. Antimicrob Agents Chemother 51:4401-9 (2007) PMID:17875999
